Regulon: LexA regulon
Organism: Listeria innocua Clip11262
Source: RegPrecise 3
Regulator type: Transcription factor
Regulation mode: repressor
Size: 25 genes in 12 operons
Method: comparative genomics reconstruction; positions are relative to the first gene's start codon
Biological process: SOS response
Effector: DNA damage
Regulator family: LexA
Regulator locus tag: lin1340
Regulog: LexA - Listeriaceae

Regulated operons:
Operon srmB-yxeH
  Site: TGATGCGAACGTAGGTTCTGTGTT at -57 (score 4.7)
  srmB (lin0195): DinG family ATP-dependent helicase CPE1197
  yxeH (lin0196): Cof-like hydrolase
Operon lin1681-tag-lin1679
  Site: AAAAGGGAACGTATGTTTTATGAT at -47 (score 4.6)
  lin1681: Conserved hypothetical protein
  tag (lin1680): DNA-3-methyladenine glycosylase (EC 3.2.2.20)
  lin1679: Putative carboxypeptidase
Operon lmo2675-uvrX
  Site: AAACAAGAACGTTTGTTCGTATAA at -73 (score 5.5)
  lmo2675 (lin2822): Conserved hypothetical protein
  uvrX (lin2823): Predicted UV-damage repair protein UvrX
Operon uvrB-uvrA
  Site: GAATACGAAAATATGTTCGGTTTT at -163 (score 6.1)
  uvrB (lin2632): Excinuclease ABC, subunit B
  uvrA (lin2631): Excinuclease ABC, subunit A
Operon recA
  Site: AAATACGAATAAATGTTCGCTTTT at -142 (score 6.3)
  recA (lin1435): DNA recombinase A
Operon lexA-guaA
  Sites: AAAAAAGAATGTACGTTCGCTTTT at -144 (score 6); AAAAACGAACCTTTGTTTGCATAT at -84 (score 5.6)
  lexA (lin1340): SOS-response repressor and protease LexA (EC 3.4.21.88)
  guaA (lin1339): Probable GMP synthase
Operon addB-addA-yisK-PF07457
  Site: AAATAAAAACATATGTTCGGTGGT at -30 (score 5.8)
  addB (lin2369): ATP-dependent nuclease, subunit B
  addA (lin2368): ATP-dependent nuclease, subunit A
  yisK (lin2367): Conserved hypothetical protein
  PF07457 (lin2366): Conserved hypothetical protein
Operon yhaO-yhaN-yhaM
  Site: TAATAAGAACGTATATTCGGTTTT at -42 (score 5.9)
  yhaO (lin2325): Predicted DNA double-strand break repair protein
  yhaN (lin2324): Putative DNA double-strand break repair ATPase
  yhaM (lin2323): Predicted 3'-5' exoribonuclease
Operon dinP
  Site: GAATAAGAACGCTTGTTCGTTTTA at -38 (score 5.5)
  dinP (lin2082): DNA polymerase IV (EC 2.7.7.7)
Operon dnaE
  Site: AAACGCGAACACACTTTCTTTTTT at -75 (score 5.6)
  dnaE (lin1609): DNA polymerase III alpha subunit (EC 2.7.7.7)
Operon pcrA-ligA-yerH
  Site: AAATAAGAACAAATGTTTGTATGG at -44 (score 5.8)
  pcrA (lin1871): ATP-dependent DNA helicase UvrD/PcrA
  ligA (lin1870): DNA ligase (EC 6.5.1.2)
  yerH (lin1869): Putative lipoprotein
Operon int
  Site: AAAAAAGAACGTATGTGCGAAAGG at -33 (score 4.6)
  int (lin2426): Integrase
